Reaction: 3 H+ + O2 + 4-Nitrocatechol <-> H2O + Nitrite + Benzene-1,2,4-triol (SABIO-RK)